Participants:
- (5'S,6'R)-C-glycyluridine [(5'S,6'R)-C-glycyluridine zwitterion]: CHEBI:195553; formula C11H15N3O8, charge 0; SMILES [NH3+][C@@H](C(=O)[O-])[C@H](O)[C@H]1O[C@@H](n2ccc(=O)[nH]c2=O)[C@H](O)[C@@H]1O
- O2 [dioxygen]: CHEBI:15379; formula O2, charge 0; SMILES O=O
- uridine-5'-carboxamide: CHEBI:195554; formula C10H13N3O7, charge 0; SMILES NC(=O)[C@H](O)[C@H]1O[C@@H](n2ccc(=O)[nH]c2=O)[C@H](O)[C@@H]1O
- CO2 [carbon dioxide]: CHEBI:16526; formula CO2, charge 0; SMILES O=C=O
- H2O [water]: CHEBI:15377; formula H2O, charge 0; SMILES O
Reaction SMILES (left to right): [H][C@]1([C@@H](O)[C@@H]([NH3+])C(=O)[O-])O[C@@H](N2C=CC(=O)NC2=O)[C@H](O)[C@@H]1O.O=O>>[H][C@]1([C@@H](O)C(N)=O)O[C@@H](N2C=CC(=O)NC2=O)[C@H](O)[C@@H]1O.O=C=O.[H]O[H]
Status: approved, chemically balanced.

Enzymes curated in Swiss-Prot (1 proteins, 1 organisms):
- Streptomyces sp: cap15, 5'-C-glycyluridine monooxygenase-decarboxylase (E1CG36; physiological direction left-to-right; experimental; PMID:29343643)

Literature: PMID:29343643, PMID:37556254

These participants make up RHEA:77179: (5'S,6'R)-C-glycyluridine + O2 = uridine-5'-carboxamide + CO2 + H2O
